MNXR97310: Omega-6 desaturase (18:2(9Z,12Z)/16:2(7Z,10Z)) (DGDG)

Reaction: Digalactosyldiacylglycerol (1-(9Z,12Z)-octadecadienoyl,2-(7Z,10Z)-hexadecadienoyl, 18:2(9Z,12Z)/16:2(7Z,10Z)) + a reduced ferredoxin [iron-sulfur] cluster + 4 NADP(+) + 2 H2O = Digalactosyldiacylglycerol (1-(9Z)-octadecenoyl,2-(7Z,10Z)-hexadecadienoyl, 18:1(9Z)/16:2(7Z,10Z)) + an oxidized ferredoxin [iron-sulfur] cluster + O2 + 4 NADPH
Not balanced or not checked.
Compounds:
- Digalactosyldiacylglycerol (1-(9Z,12Z)-octadecadienoyl,2-(7Z,10Z)-hexadecadienoyl, 18:2(9Z,12Z)/16:2(7Z,10Z)) (MNXM145899; biggM:dgdg1829Z12Z1627Z10Z)
- a reduced ferredoxin [iron-sulfur] cluster (MNXM169; metacycM:Reduced-ferredoxins), Fe2S2*8, charge 1, SMILES [*][*][Fe+2]1([*][*])[S-2][Fe+3]([*][*])([*][*])[S-2]1
- NADP(+) (MNXM5; chebi:58349), C21H25N7O17P3, charge -3, SMILES NC(=O)C1=CC=C[N+]([C@@H]2O[C@H](COP(=O)([O-])OP(=O)([O-])OC[C@H]3O[C@@H](N4C=NC5=C4N=CN=C5N)[C@H](OP(=O)([O-])[O-])[C@@H]3O)[C@@H](O)[C@H]2O)=C1
- H2O (WATER; mnx:WATER), H2O, charge 0, SMILES [H]O[H]
- Digalactosyldiacylglycerol (1-(9Z)-octadecenoyl,2-(7Z,10Z)-hexadecadienoyl, 18:1(9Z)/16:2(7Z,10Z)) (MNXM146145; biggM:dgdg1819Z1627Z10Z)
- an oxidized ferredoxin [iron-sulfur] cluster (MNXM178; metacycM:Oxidized-ferredoxins), Fe2S2*8, charge 2, SMILES [*][*][Fe+3]1([*][*])[S-2][Fe+3]([*][*])([*][*])[S-2]1
- O2 (MNXM735438; chebi:15379), O2, charge 0, SMILES O=O
- NADPH (MNXM738702; chebi:57783), C21H26N7O17P3, charge -4, SMILES NC(=O)C1=CN([C@@H]2O[C@H](COP(=O)([O-])OP(=O)([O-])OC[C@H]3O[C@@H](N4C=NC5=C4N=CN=C5N)[C@H](OP(=O)([O-])[O-])[C@@H]3O)[C@@H](O)[C@H]2O)C=CC1

The same reaction in each source database:
- BiGG DGDGW6DS1829Z12Z1627Z10Z1 (Omega-6 desaturase (18:2(9Z,12Z)/16:2(7Z,10Z)) (DGDG)): Digalactosyldiacylglycerol (1-(9Z,12Z)-octadecadienoyl,2-(7Z,10Z)-hexadecadienoyl, 18:2(9Z,12Z)/16:2(7Z,10Z)) + Reduced ferredoxin + 2 H2O H2O + 4 Nicotinamide adenine dinucleotide phosphate = Digalactosyldiacylglycerol (1-(9Z)-octadecenoyl,2-(7Z,10Z)-hexadecadienoyl, 18:1(9Z)/16:2(7Z,10Z)) + Oxidized ferredoxin + 4 Nicotinamide adenine dinucleotide phosphate - reduced + O2 O2
- ModelSEED rxn34928 (omega-6 desaturase (18:2(9Z,12Z)/16:2(7Z,10Z)) (DGDG); R_DGDGW6DS1829Z12Z1627Z10Z1): 4 NADPH + O2 + Oxidizedferredoxin + Digalactosyldiacylglycerol (1-(9Z)-octadecenoyl,2-(7Z,10Z)-hexadecadienoyl, 18:1(9Z)/16:2(7Z,10Z)) = 2 H2O + 4 NADP + Reducedferredoxin + Digalactosyldiacylglycerol (1-(9Z,12Z)-octadecadienoyl,2-(7Z,10Z)-hexadecadienoyl, 18:2(9Z,12Z)/16:2(7Z,10Z))
